Inpp5e (MGI:MGI:1927753)
Organism: Mus musculus
Type: Gene Ontology causal activity model

Annotated activities:
- Inpp5e acts causally upstream of or within negative regulation of protein localization to cilium (input Gpr161) [mutant phenotype: PMID 28154160]
- Inpp5e acts causally upstream of or within phosphatidylinositol metabolic process [mutant phenotype: PMID 28154160]
- Inpp5e acts causally upstream of or within negative regulation of protein localization to cilium (input Tulp3) [mutant phenotype: PMID 28154160]
- Inpp5e acts causally upstream of or within negative regulation of protein localization to cilium (input Pkd2) [mutant phenotype: PMID 28154160]
- Inpp5e acts causally upstream of or within phosphatidylinositol dephosphorylation [direct assay: PMID 10806194]
- Inpp5e has phosphatidylinositol-4,5-bisphosphate 5-phosphatase activity [direct assay: PMID 10806194]
Other statements:
- Inpp5e (located in Golgi membrane) [direct assay: PMID 10806194]
- Inpp5e (located in cilium) [direct assay: PMID 28154160]